Complex: Caveolin complex
Organism: Rattus norvegicus
Source: CORUM 5.0

Subunits:
1. Actb
2. Actg1
3. Cav1
4. Cav2
5. Cyb5r3
6. Flot2